Phytomedicines Targeting Cancer Stem Cells: Therapeutic Opportunities and Prospects for Pharmaceutical Development
Phytomedicines Targeting Cancer Stem Cells: Therapeutic Opportunities and Prospects for Pharmaceutical Development. Piyush Kumar Gupta, et al. Pharmaceuticals (Basel). 2021 Jul;14(7):676. PMC8308767, F4

Phytomedicinal compounds targeting Wnt, Sonic Hedgehog, and Notch signaling pathways in CSCs. Abrus agglutinin, Sanguinarine, Diallyl-trisulfide, Koenimbin, Evodiamine, Gomisin M2, Chelerythrine chloride, Sulforaphane, and Ginsenoside-Rb1 inhibit the Wnt/β-catenin signaling pathway. Baicalein, Curcumin, Withaferin A, and Honokiol inhibit the Sonic Hedgehog signaling pathway, and Psoralidin inhibits the Notch signaling pathway.

Possible Homo sapiens genes, matched automatically to the figure's text: RB1, SHH, SMO, CTNNB1, GLI1, GLI2
